# UDP-N-acetyl-D-glucosamine + G13027 <=> UDP + G13026
KEGG reaction R07619

[Equation]
UDP-N-acetyl-D-glucosamine + G13027 <=> UDP + G13026

[Pathways]
  Mannose type O-glycan biosynthesis (map00515)
  Metabolic pathways (map01100)

[Enzymes]
  (EC 2.4.1.-)

[Orthologs]
  beta-1,2-N-acetylglucosaminyltransferase (POMGNT1, K09666): human POMGNT1
